Flame Retardants
Rattus norvegicus, Comparative Toxicogenomics Database, MeSH D005411

Flame Retardants results in decreased expression of mRNA:
- Acaa1a, Acadm, Acsl1, Acsl3, Acsl4, Acsl5, Akr1c1, Cyp2c11, Cyp3a9, Cyp51, Ebp, Ehhadh, Fabp7, Fads1, Gsta2, Hmgcs1, Idi1, Msmo1, Sts, Sult2a1, Ugt2b1 (PMID 18534652)
- Ar, Nr5a1, Scarb1 (PMID 23347875)

Flame Retardants results in increased expression of mRNA:
- Acaa1a, Acsl1, Akr1c1, Cyp2c11, Cyp3a9, Cyp51, Ebp, Fads1, Gsta2, Hmgcs1, Idi1, Msmo1, Sts, Ugt2b1 (PMID 18534652)
- Cyp1a1, Cyp2b1, Cyp3a23-3a1 (PMID 16107549)
- Ptgs2 (PMID 23347875)
- Spp1 (PMID 21367881)
- Star (PMID 21642635)

Flame Retardants results in decreased expression of protein:
- Cdh1, Ctnnb1, Parp1, Thra (PMID 31241157)

Flame Retardants results in decreased phosphorylation of protein:
- Creb1, Ctnnb1 (PMID 28903489)

Flame Retardants results in increased expression of protein:
- Lhb (PMID 16005038)
- Pcna (PMID 31241157)

Flame Retardants binds to protein:
- Ahr (PMID 11783655)

Flame Retardants results in decreased activity of protein:
- Cyp17a1 (PMID 18243468)

Flame Retardants results in increased expression of:
- Cyp1a1 (PMID 20488850)

Interactions in context:
- [Flame Retardants results in increased abundance of tris(1,3-dichloro-2-propyl)phosphate] which results in increased expression of ACLY protein (PMID 39192017)
- Flame Retardants inhibits the reaction [Tetrachlorodibenzodioxin binds to AHR protein] (PMID 6275573)
- [Flame Retardants co-treated with pentabromodiphenyl ether co-treated with decabromobiphenyl ether co-treated with hexabromocyclododecane] results in decreased expression of ALDH3B2 mRNA (PMID 32207525)
- [Flame Retardants co-treated with pentabromodiphenyl ether co-treated with decabromobiphenyl ether co-treated with hexabromocyclododecane] results in increased expression of ANGPT4 mRNA (PMID 32207525)
- [Flame Retardants co-treated with pentabromodiphenyl ether co-treated with decabromobiphenyl ether co-treated with hexabromocyclododecane] results in decreased expression of ANKEF1 mRNA (PMID 32207525)
- [Flame Retardants co-treated with pentabromodiphenyl ether co-treated with decabromobiphenyl ether co-treated with hexabromocyclododecane] results in decreased expression of APOA4 mRNA (PMID 32207525)
- [Flame Retardants co-treated with pentabromodiphenyl ether co-treated with decabromobiphenyl ether co-treated with hexabromocyclododecane] results in increased expression of APOBEC1 mRNA (PMID 32207525)
- [Flame Retardants co-treated with pentabromodiphenyl ether co-treated with decabromobiphenyl ether co-treated with hexabromocyclododecane] results in decreased expression of APOC4 mRNA (PMID 32207525)
- [Flame Retardants co-treated with pentabromodiphenyl ether co-treated with decabromobiphenyl ether co-treated with hexabromocyclododecane] results in decreased expression of APOL7B mRNA (PMID 32207525)
- Flame Retardants inhibits the reaction [Metribolone binds to AR protein] (PMID 16005038)
- [Flame Retardants co-treated with pentabromodiphenyl ether co-treated with decabromobiphenyl ether co-treated with hexabromocyclododecane] results in decreased expression of ARK2C mRNA (PMID 32207525)
- [Flame Retardants co-treated with pentabromodiphenyl ether co-treated with decabromobiphenyl ether co-treated with hexabromocyclododecane] results in decreased expression of ARMH1 mRNA (PMID 32207525)
- [Flame Retardants co-treated with pentabromodiphenyl ether co-treated with decabromobiphenyl ether co-treated with hexabromocyclododecane] results in increased expression of BTC mRNA (PMID 32207525)
- Flame Retardants results in decreased expression of and results in decreased cleavage of CASP3 protein (PMID 31241157)
- [Flame Retardants co-treated with pentabromodiphenyl ether co-treated with decabromobiphenyl ether co-treated with hexabromocyclododecane] results in increased cleavage of CASP9 protein (PMID 33252648)
- [Flame Retardants co-treated with pentabromodiphenyl ether co-treated with decabromobiphenyl ether co-treated with hexabromocyclododecane] results in decreased expression of CCKBR mRNA (PMID 32207525)
- [Flame Retardants co-treated with pentabromodiphenyl ether co-treated with decabromobiphenyl ether co-treated with hexabromocyclododecane] results in decreased expression of CD274 mRNA (PMID 32207525)
- [Flame Retardants co-treated with pentabromodiphenyl ether co-treated with decabromobiphenyl ether co-treated with hexabromocyclododecane] results in increased expression of CD84 mRNA (PMID 32207525)
- Flame Retardants inhibits the reaction [CTNNB1 protein modified form binds to CDH1 protein] (PMID 28903489)
- [Flame Retardants co-treated with pentabromodiphenyl ether co-treated with decabromobiphenyl ether co-treated with hexabromocyclododecane] results in decreased expression of CDKL1 mRNA (PMID 32207525)
- [Flame Retardants co-treated with pentabromodiphenyl ether co-treated with decabromobiphenyl ether co-treated with hexabromocyclododecane] results in increased expression of CEACAM16 mRNA (PMID 32207525)
- [Flame Retardants co-treated with pentabromodiphenyl ether co-treated with decabromobiphenyl ether co-treated with hexabromocyclododecane] results in increased expression of CLEC2L mRNA (PMID 32207525)
- [Flame Retardants co-treated with pentabromodiphenyl ether co-treated with decabromobiphenyl ether co-treated with hexabromocyclododecane] results in increased expression of CLEC4A4 mRNA (PMID 32207525)
- [Flame Retardants co-treated with pentabromodiphenyl ether co-treated with decabromobiphenyl ether co-treated with hexabromocyclododecane] results in increased expression of CNDP1 mRNA (PMID 32207525)
- [Flame Retardants co-treated with pentabromodiphenyl ether co-treated with decabromobiphenyl ether co-treated with hexabromocyclododecane] results in decreased expression of CRACDL mRNA (PMID 32207525)
- [Flame Retardants co-treated with pentabromodiphenyl ether co-treated with decabromobiphenyl ether co-treated with hexabromocyclododecane] results in decreased expression of CXCL14 mRNA (PMID 32207525)
- [Flame Retardants co-treated with pentabromodiphenyl ether co-treated with decabromobiphenyl ether co-treated with hexabromocyclododecane] results in increased expression of CXCL3 mRNA (PMID 32207525)
- [Flame Retardants co-treated with pentabromodiphenyl ether co-treated with decabromobiphenyl ether co-treated with hexabromocyclododecane] results in decreased expression of CXCR1 mRNA (PMID 32207525)
- [Flame Retardants co-treated with pentabromodiphenyl ether co-treated with decabromobiphenyl ether co-treated with hexabromocyclododecane] results in increased expression of CYP11B1 mRNA (PMID 32207525)
- [Flame Retardants co-treated with pentabromodiphenyl ether co-treated with decabromobiphenyl ether co-treated with hexabromocyclododecane] results in increased expression of CYP1B1 mRNA (PMID 32207525)
- [triphenyl phosphate co-treated with Flame Retardants] results in decreased expression of DDC mRNA (PMID 32243540)
- [Flame Retardants co-treated with pentabromodiphenyl ether co-treated with decabromobiphenyl ether co-treated with hexabromocyclododecane] results in decreased expression of EDIL3 mRNA (PMID 32207525)
- [Flame Retardants co-treated with pentabromodiphenyl ether co-treated with decabromobiphenyl ether co-treated with hexabromocyclododecane] results in decreased expression of ENKUR mRNA (PMID 32207525)
- [Flame Retardants co-treated with pentabromodiphenyl ether co-treated with decabromobiphenyl ether co-treated with hexabromocyclododecane] results in decreased expression of ERICH2 mRNA (PMID 32207525)
- [Flame Retardants results in increased abundance of tris(1,3-dichloro-2-propyl)phosphate] which results in increased phosphorylation of ERN1 protein (PMID 39192017)
- [Flame Retardants co-treated with pentabromodiphenyl ether co-treated with decabromobiphenyl ether co-treated with hexabromocyclododecane] results in decreased expression of FCRL5 mRNA (PMID 32207525)
- [Flame Retardants co-treated with pentabromodiphenyl ether co-treated with decabromobiphenyl ether co-treated with hexabromocyclododecane] results in decreased expression of FFAR4 mRNA (PMID 32207525)
- [Flame Retardants co-treated with pentabromodiphenyl ether co-treated with decabromobiphenyl ether co-treated with hexabromocyclododecane] results in increased expression of FGA mRNA (PMID 32207525)
- [Flame Retardants co-treated with pentabromodiphenyl ether co-treated with decabromobiphenyl ether co-treated with hexabromocyclododecane] results in decreased expression of FOXQ1 mRNA (PMID 32207525)
- [Flame Retardants co-treated with pentabromodiphenyl ether co-treated with decabromobiphenyl ether co-treated with hexabromocyclododecane] results in decreased expression of GARIN3 mRNA (PMID 32207525)
- Flame Retardants results in decreased expression of and results in decreased phosphorylation of GJA1 protein (PMID 31241157)
- Flame Retardants results in increased expression of and results in increased phosphorylation of GJA1 protein (PMID 31241157)
- [Flame Retardants co-treated with pentabromodiphenyl ether co-treated with decabromobiphenyl ether co-treated with hexabromocyclododecane] results in decreased expression of GJA3 mRNA (PMID 32207525)
- [Flame Retardants co-treated with pentabromodiphenyl ether co-treated with decabromobiphenyl ether co-treated with hexabromocyclododecane] results in decreased expression of GNAZ mRNA (PMID 32207525)
- [Flame Retardants co-treated with pentabromodiphenyl ether co-treated with decabromobiphenyl ether co-treated with hexabromocyclododecane] results in increased expression of GPBAR1 mRNA (PMID 32207525)
- [Flame Retardants co-treated with pentabromodiphenyl ether co-treated with decabromobiphenyl ether co-treated with hexabromocyclododecane] results in decreased expression of GPR85 mRNA (PMID 32207525)
- [Flame Retardants co-treated with pentabromodiphenyl ether co-treated with decabromobiphenyl ether co-treated with hexabromocyclododecane] results in increased expression of GPR87 mRNA (PMID 32207525)
- [Flame Retardants results in increased abundance of triphenyl phosphate] which results in decreased expression of GSR protein (PMID 39192017)
- [Flame Retardants results in increased abundance of tris(1,3-dichloro-2-propyl)phosphate] which results in decreased expression of GSR protein (PMID 39192017)
- [Flame Retardants co-treated with pentabromodiphenyl ether co-treated with decabromobiphenyl ether co-treated with hexabromocyclododecane] results in increased expression of GVIN1 mRNA (PMID 32207525)
- [Flame Retardants co-treated with pentabromodiphenyl ether co-treated with decabromobiphenyl ether co-treated with hexabromocyclododecane] results in decreased expression of GZMC mRNA (PMID 32207525)
- [Flame Retardants co-treated with pentabromodiphenyl ether co-treated with decabromobiphenyl ether co-treated with hexabromocyclododecane] results in increased expression of H2-M2 mRNA (PMID 32207525)
- [Flame Retardants co-treated with pentabromodiphenyl ether co-treated with decabromobiphenyl ether co-treated with hexabromocyclododecane] results in increased expression of HABP2 mRNA (PMID 32207525)
- [Flame Retardants co-treated with pentabromodiphenyl ether co-treated with decabromobiphenyl ether co-treated with hexabromocyclododecane] results in decreased expression of HIST1H2AN mRNA (PMID 32207525)
- [Flame Retardants co-treated with pentabromodiphenyl ether co-treated with decabromobiphenyl ether co-treated with hexabromocyclododecane] results in increased expression of HPD mRNA (PMID 32207525)
- [Flame Retardants co-treated with pentabromodiphenyl ether co-treated with decabromobiphenyl ether co-treated with hexabromocyclododecane] results in decreased expression of HPX mRNA (PMID 32207525)
- [triphenyl phosphate co-treated with Flame Retardants] results in decreased expression of HSD11B2 mRNA (PMID 32243540)
- [Flame Retardants results in increased abundance of tris(1,3-dichloro-2-propyl)phosphate] which results in increased expression of IDH1 protein (PMID 39192017)
- [Flame Retardants co-treated with pentabromodiphenyl ether co-treated with decabromobiphenyl ether co-treated with hexabromocyclododecane] results in increased expression of IL36B mRNA (PMID 32207525)
- [Flame Retardants co-treated with pentabromodiphenyl ether co-treated with decabromobiphenyl ether co-treated with hexabromocyclododecane] results in decreased expression of INA mRNA (PMID 32207525)
- [Flame Retardants results in increased abundance of triphenyl phosphate] which results in increased expression of INS1 protein (PMID 39192017)
- [Flame Retardants results in increased abundance of tris(1,3-dichloro-2-propyl)phosphate] which results in decreased expression of INS1 protein (PMID 39192017)
- [Flame Retardants co-treated with pentabromodiphenyl ether co-treated with decabromobiphenyl ether co-treated with hexabromocyclododecane] results in increased expression of IRX1 mRNA (PMID 32207525)
- [Flame Retardants co-treated with pentabromodiphenyl ether co-treated with decabromobiphenyl ether co-treated with hexabromocyclododecane] results in decreased expression of KCNK1 mRNA (PMID 32207525)
- [Flame Retardants co-treated with pentabromodiphenyl ether co-treated with decabromobiphenyl ether co-treated with hexabromocyclododecane] results in increased expression of KLKB1 mRNA (PMID 32207525)
- [Flame Retardants co-treated with pentabromodiphenyl ether co-treated with decabromobiphenyl ether co-treated with hexabromocyclododecane] results in increased expression of KLRA17 mRNA (PMID 32207525)
- [Flame Retardants co-treated with pentabromodiphenyl ether co-treated with decabromobiphenyl ether co-treated with hexabromocyclododecane] results in increased expression of KLRA5 mRNA (PMID 32207525)
- [Flame Retardants co-treated with pentabromodiphenyl ether co-treated with decabromobiphenyl ether co-treated with hexabromocyclododecane] results in decreased expression of KLRB1F mRNA (PMID 32207525)
- [Flame Retardants co-treated with pentabromodiphenyl ether co-treated with decabromobiphenyl ether co-treated with hexabromocyclododecane] results in decreased expression of LAMC2 mRNA (PMID 32207525)
- [Flame Retardants co-treated with pentabromodiphenyl ether co-treated with decabromobiphenyl ether co-treated with hexabromocyclododecane] results in increased expression of LY49SI2 mRNA (PMID 32207525)
- [Flame Retardants co-treated with pentabromodiphenyl ether co-treated with decabromobiphenyl ether co-treated with hexabromocyclododecane] results in decreased expression of MAPK15 mRNA (PMID 32207525)
- [Flame Retardants co-treated with pentabromodiphenyl ether co-treated with decabromobiphenyl ether co-treated with hexabromocyclododecane] results in increased expression of MC4R mRNA (PMID 32207525)
- [Flame Retardants co-treated with pentabromodiphenyl ether co-treated with decabromobiphenyl ether co-treated with hexabromocyclododecane] results in decreased expression of MDH1B mRNA (PMID 32207525)
- [Flame Retardants co-treated with pentabromodiphenyl ether co-treated with decabromobiphenyl ether co-treated with hexabromocyclododecane] results in increased expression of MINAR1 mRNA (PMID 32207525)
- [Flame Retardants co-treated with pentabromodiphenyl ether co-treated with decabromobiphenyl ether co-treated with hexabromocyclododecane] results in increased expression of MUC5B mRNA (PMID 32207525)
- [Flame Retardants co-treated with pentabromodiphenyl ether co-treated with decabromobiphenyl ether co-treated with hexabromocyclododecane] results in increased expression of MYBPHL mRNA (PMID 32207525)
- [Flame Retardants co-treated with pentabromodiphenyl ether co-treated with decabromobiphenyl ether co-treated with hexabromocyclododecane] results in decreased expression of MYH15 mRNA (PMID 32207525)
- [Flame Retardants co-treated with pentabromodiphenyl ether co-treated with decabromobiphenyl ether co-treated with hexabromocyclododecane] results in decreased expression of NELL1 mRNA (PMID 32207525)
- [Flame Retardants co-treated with pentabromodiphenyl ether co-treated with decabromobiphenyl ether co-treated with hexabromocyclododecane] results in increased expression of NFE2L1 mRNA (PMID 32207525)
- [Flame Retardants co-treated with pentabromodiphenyl ether co-treated with decabromobiphenyl ether co-treated with hexabromocyclododecane] results in decreased expression of NIPAL3 mRNA (PMID 32207525)
- [Flame Retardants co-treated with pentabromodiphenyl ether co-treated with decabromobiphenyl ether co-treated with hexabromocyclododecane] results in increased expression of NPHS1 mRNA (PMID 32207525)
- [Flame Retardants co-treated with pentabromodiphenyl ether co-treated with decabromobiphenyl ether co-treated with hexabromocyclododecane] results in increased expression of OR1J16 mRNA (PMID 32207525)
- [Flame Retardants co-treated with pentabromodiphenyl ether co-treated with decabromobiphenyl ether co-treated with hexabromocyclododecane] results in decreased expression of OR2F1 mRNA (PMID 32207525)
- [Flame Retardants co-treated with pentabromodiphenyl ether co-treated with decabromobiphenyl ether co-treated with hexabromocyclododecane] results in increased expression of OR4D2 mRNA (PMID 32207525)
- [Flame Retardants co-treated with pentabromodiphenyl ether co-treated with decabromobiphenyl ether co-treated with hexabromocyclododecane] results in decreased expression of OR6C202 mRNA (PMID 32207525)
- [Flame Retardants co-treated with pentabromodiphenyl ether co-treated with decabromobiphenyl ether co-treated with hexabromocyclododecane] results in increased expression of OR7G1 mRNA (PMID 32207525)
- [Flame Retardants co-treated with pentabromodiphenyl ether co-treated with decabromobiphenyl ether co-treated with hexabromocyclododecane] results in decreased expression of PBLD mRNA (PMID 32207525)
- [Flame Retardants co-treated with pentabromodiphenyl ether co-treated with decabromobiphenyl ether co-treated with hexabromocyclododecane] results in decreased expression of PCDH8 mRNA (PMID 32207525)
- [Flame Retardants co-treated with pentabromodiphenyl ether co-treated with decabromobiphenyl ether co-treated with hexabromocyclododecane] results in increased expression of PCSK5 mRNA (PMID 32207525)
- [Flame Retardants co-treated with pentabromodiphenyl ether co-treated with decabromobiphenyl ether co-treated with hexabromocyclododecane] results in decreased expression of PLEKHS1 mRNA (PMID 32207525)
- [Flame Retardants results in increased abundance of triphenyl phosphate] which results in decreased expression of PLIN5 protein (PMID 39192017)
- [Flame Retardants co-treated with pentabromodiphenyl ether co-treated with decabromobiphenyl ether co-treated with hexabromocyclododecane] results in decreased expression of PPP2R2B mRNA (PMID 32207525)
- [Flame Retardants co-treated with pentabromodiphenyl ether co-treated with decabromobiphenyl ether co-treated with hexabromocyclododecane] results in increased expression of PRR18 mRNA (PMID 32207525)
- [Flame Retardants co-treated with pentabromodiphenyl ether co-treated with decabromobiphenyl ether co-treated with hexabromocyclododecane] results in increased expression of PRSS55 mRNA (PMID 32207525)
- [Flame Retardants co-treated with pentabromodiphenyl ether co-treated with decabromobiphenyl ether co-treated with hexabromocyclododecane] results in decreased expression of PSTPIP2 mRNA (PMID 32207525)
- [Flame Retardants co-treated with pentabromodiphenyl ether co-treated with decabromobiphenyl ether co-treated with hexabromocyclododecane] results in decreased expression of PTCHD1 mRNA (PMID 32207525)
- [Flame Retardants co-treated with pentabromodiphenyl ether co-treated with decabromobiphenyl ether co-treated with hexabromocyclododecane] results in decreased expression of PTH2R mRNA (PMID 32207525)
- [Flame Retardants co-treated with pentabromodiphenyl ether co-treated with decabromobiphenyl ether co-treated with hexabromocyclododecane] results in decreased expression of RAB3B mRNA (PMID 32207525)
- [Flame Retardants co-treated with pentabromodiphenyl ether co-treated with decabromobiphenyl ether co-treated with hexabromocyclododecane] results in increased expression of RATNP-3B mRNA (PMID 32207525)
- [Flame Retardants co-treated with pentabromodiphenyl ether co-treated with decabromobiphenyl ether co-treated with hexabromocyclododecane] results in decreased expression of RNF152 mRNA (PMID 32207525)
- [Flame Retardants co-treated with pentabromodiphenyl ether co-treated with decabromobiphenyl ether co-treated with hexabromocyclododecane] results in increased expression of RT1-T24-2 mRNA (PMID 32207525)
- [Flame Retardants co-treated with pentabromodiphenyl ether co-treated with decabromobiphenyl ether co-treated with hexabromocyclododecane] results in decreased expression of RTL4 mRNA (PMID 32207525)
- [Flame Retardants co-treated with pentabromodiphenyl ether co-treated with decabromobiphenyl ether co-treated with hexabromocyclododecane] results in decreased expression of SCG2 mRNA (PMID 32207525)
- [Flame Retardants co-treated with pentabromodiphenyl ether co-treated with decabromobiphenyl ether co-treated with hexabromocyclododecane] results in increased expression of SCX mRNA (PMID 32207525)
- [Flame Retardants co-treated with pentabromodiphenyl ether co-treated with decabromobiphenyl ether co-treated with hexabromocyclododecane] results in increased expression of SLC22A12 mRNA (PMID 32207525)
- [Flame Retardants co-treated with pentabromodiphenyl ether co-treated with decabromobiphenyl ether co-treated with hexabromocyclododecane] results in decreased expression of SLC25A53 mRNA (PMID 32207525)
- [triphenyl phosphate co-treated with Flame Retardants] results in decreased expression of SLC6A4 mRNA (PMID 32243540)
- [Flame Retardants co-treated with pentabromodiphenyl ether co-treated with decabromobiphenyl ether co-treated with hexabromocyclododecane] results in increased expression of SLFN1 mRNA (PMID 32207525)
- [triphenyl phosphate co-treated with Flame Retardants] results in decreased expression of SOD2 mRNA (PMID 32243540)
- [Flame Retardants co-treated with pentabromodiphenyl ether co-treated with decabromobiphenyl ether co-treated with hexabromocyclododecane] results in decreased expression of SORCS2 mRNA (PMID 32207525)
- [Flame Retardants co-treated with pentabromodiphenyl ether co-treated with decabromobiphenyl ether co-treated with hexabromocyclododecane] results in increased expression of SORD mRNA (PMID 32207525)
- [Flame Retardants co-treated with pentabromodiphenyl ether co-treated with decabromobiphenyl ether co-treated with hexabromocyclododecane] results in decreased expression of SOX14 mRNA (PMID 32207525)
- [Flame Retardants co-treated with pentabromodiphenyl ether co-treated with decabromobiphenyl ether co-treated with hexabromocyclododecane] results in decreased expression of SPP1 mRNA (PMID 32207525)
- [Flame Retardants co-treated with pentabromodiphenyl ether co-treated with decabromobiphenyl ether co-treated with hexabromocyclododecane] results in decreased expression of STOX2 mRNA (PMID 32207525)
- [Flame Retardants co-treated with pentabromodiphenyl ether co-treated with decabromobiphenyl ether co-treated with hexabromocyclododecane] results in decreased expression of SUV39H2 mRNA (PMID 32207525)
- [Flame Retardants co-treated with pentabromodiphenyl ether co-treated with decabromobiphenyl ether co-treated with hexabromocyclododecane] results in decreased expression of SYT1 mRNA (PMID 32207525)
- [Flame Retardants co-treated with pentabromodiphenyl ether co-treated with decabromobiphenyl ether co-treated with hexabromocyclododecane] results in increased expression of TDPOZ2 mRNA (PMID 32207525)
- [Flame Retardants co-treated with pentabromodiphenyl ether co-treated with decabromobiphenyl ether co-treated with hexabromocyclododecane] results in increased expression of TFEC mRNA (PMID 32207525)
- [Flame Retardants co-treated with pentabromodiphenyl ether co-treated with decabromobiphenyl ether co-treated with hexabromocyclododecane] results in decreased expression of TGM6 mRNA (PMID 32207525)
- [Flame Retardants co-treated with pentabromodiphenyl ether co-treated with decabromobiphenyl ether co-treated with hexabromocyclododecane] results in decreased expression of TMEM182 mRNA (PMID 32207525)
- [Flame Retardants co-treated with pentabromodiphenyl ether co-treated with decabromobiphenyl ether co-treated with hexabromocyclododecane] results in decreased expression of TNFAIP3 mRNA (PMID 32207525)
- [Flame Retardants co-treated with pentabromodiphenyl ether co-treated with decabromobiphenyl ether co-treated with hexabromocyclododecane] results in decreased expression of TNFRSF11B mRNA (PMID 32207525)
- [Flame Retardants co-treated with pentabromodiphenyl ether co-treated with decabromobiphenyl ether co-treated with hexabromocyclododecane] results in decreased expression of TPPP3 mRNA (PMID 32207525)
- [Flame Retardants co-treated with pentabromodiphenyl ether co-treated with decabromobiphenyl ether co-treated with hexabromocyclododecane] results in increased expression of TREM2 mRNA (PMID 32207525)
- [Flame Retardants co-treated with pentabromodiphenyl ether co-treated with decabromobiphenyl ether co-treated with hexabromocyclododecane] results in increased expression of VMN2R105 mRNA (PMID 32207525)
- [Flame Retardants co-treated with pentabromodiphenyl ether co-treated with decabromobiphenyl ether co-treated with hexabromocyclododecane] results in increased expression of VOM2R12 mRNA (PMID 32207525)
- [Flame Retardants co-treated with pentabromodiphenyl ether co-treated with decabromobiphenyl ether co-treated with hexabromocyclododecane] results in decreased expression of VSIG8 mRNA (PMID 32207525)
- [Flame Retardants co-treated with pentabromodiphenyl ether co-treated with decabromobiphenyl ether co-treated with hexabromocyclododecane] results in increased expression of ZDHHC23 mRNA (PMID 32207525)

Effects on cell and tissue processes:
- [Flame Retardants results in increased abundance of Firemaster 550] which results in decreased bone development, in Femur (PMID 37577032)
- [Flame Retardants results in increased abundance of Firemaster 550] which results in decreased bone trabecula formation, in Femur (PMID 37577032)
- Flame Retardants analog results in increased cell death, in Central Nervous System, Cell Line, Tumor (PMID 24395120)
- Flame Retardants analog results in increased cell death, in PC12 Cells (PMID 24395120)
- Flame Retardants analog results in decreased cell population proliferation, in Central Nervous System, Cell Line, Tumor (PMID 24395120)
- Flame Retardants analog affects cellular calcium ion homeostasis, in PC12 Cells (PMID 24395120)
- [Flame Retardants co-treated with pentabromodiphenyl ether co-treated with decabromobiphenyl ether co-treated with hexabromocyclododecane] results in decreased developmental process involved in reproduction, in Genitalia, Female (PMID 32207525)
- [Flame Retardants co-treated with pentabromodiphenyl ether co-treated with decabromobiphenyl ether co-treated with hexabromocyclododecane] results in increased developmental process involved in reproduction, in Mammary Glands, Animal (PMID 33252648)
- [Flame Retardants co-treated with pentabromodiphenyl ether co-treated with decabromobiphenyl ether co-treated with hexabromocyclododecane] results in increased epithelial cell proliferation involved in mammary gland duct elongation, in Mammary Glands, Animal, Epithelial Cells (PMID 33252648)
- [Flame Retardants co-treated with pentabromodiphenyl ether co-treated with decabromobiphenyl ether co-treated with hexabromocyclododecane] results in decreased estrus, in Genitalia, Female (PMID 32207525)
- [Flame Retardants co-treated with pentabromodiphenyl ether co-treated with decabromobiphenyl ether co-treated with hexabromocyclododecane] results in decreased ovarian follicle development, in Ovarian Follicle (PMID 32207525)
- Flame Retardants analog affects reactive oxygen species biosynthetic process, in Central Nervous System, Cell Line, Tumor (PMID 24395120)
- Flame Retardants analog results in increased reactive oxygen species biosynthetic process, in PC12 Cells (PMID 24395120)
- Flame Retardants analog results in increased reactive oxygen species biosynthetic process, in Central Nervous System, Cell Line, Tumor (PMID 24395120)
- [triphenyl phosphate co-treated with Flame Retardants] affects regulation of neuron projection development, in Prosencephalon, Serotonergic Neurons (PMID 32243540)
- [triphenyl phosphate co-treated with Flame Retardants] affects regulation of tryptophan metabolic process, in Placenta (PMID 32243540)
- [Flame Retardants co-treated with pentabromodiphenyl ether co-treated with decabromobiphenyl ether co-treated with hexabromocyclododecane] results in decreased vagina development, in Vagina (PMID 32207525)
